iECO103_1326: Murein Biosynthesis
Organism: Escherichia coli O103:H2 str. 12009
15 reactions and 10 genes.

1. Murein polymerizing transglycosylase
   2 Undecaprenyl-diphospho-N-acetylmuramoyl-(N-acetylglucosamine)-L-ala-D-glu-meso-2,6-diaminopimeloyl-D-ala-D-ala [cytosol] => 2 H+ [cytosol] + Two linked disacharide pentapeptide murein units (uncrosslinked, middle of chain) [periplasm] + 2 Undecaprenyl diphosphate [cytosol]
   Genes: (mrcB [ECO103_0149] and mviN [ECO103_1114]) or (mviN [ECO103_1114] and pbpC [ECO103_3036])

2. Murein crosslinking transpeptidase 1A:(A2pm->D-ala) (periplasm)
   Two linked disacharide pentapeptide murein units (uncrosslinked, middle of chain) => D-Alanine + Two disacharide linked murein units, pentapeptide crosslinked tetrapeptide (A2pm->D-ala) (middle of chain)  (periplasm)
   Genes: ftsI [ECO103_0086] or mrdA [ECO103_0642] or mrcB [ECO103_0149] or mrcA [ECO103_4114]

3. Murein D,D-carboxypeptidase (murein5px4p) (periplasm), EC 3.4.16.4
   H2O + Two disacharide linked murein units, pentapeptide crosslinked tetrapeptide (A2pm->D-ala) (middle of chain) => D-Alanine + Two disacharide linked murein units, tetrapeptide corsslinked tetrapeptide (A2pm->D-ala) (middle of chain)  (periplasm)
   Genes: dacA [ECO103_0639] or dacB [ECO103_3929] or dacC [ECO103_0883] or dacD [ECO103_2488]

4. Murein L,D-carboxypeptidase (murein5px4p) (periplasm), EC 3.4.17.13
   H2O + Two disacharide linked murein units, pentapeptide crosslinked tetrapeptide (A2pm->D-ala) (middle of chain) => D-Alanyl-D-alanine + Two disacharide linked murein units, tripeptide crosslinked tetrapeptide (A2pm->D-ala) (middle of chain)  (periplasm)

5. Murein crosslinking transpeptidase 1B:(A2pm->A2pm) (periplasm)
   Two linked disacharide pentapeptide murein units (uncrosslinked, middle of chain) => D-Alanyl-D-alanine + Two disacharide linked murein units, pentapeptide corsslinked tripeptide (A2pm->A2pm) (middle of chain)  (periplasm)
   Genes: mrcB [ECO103_0149] or mrcA [ECO103_4114]

6. Murein L,D-carboxypeptidase (murein5px3p) (periplasm), EC 3.4.17.13
   H2O + Two disacharide linked murein units, pentapeptide corsslinked tripeptide (A2pm->A2pm) (middle of chain) => D-Alanyl-D-alanine + Two disacharide linked murein units, tripeptide crosslinked tripeptide (A2pm->A2pm) (middle of chain)  (periplasm)

7. Murein D,D-carboxypeptidase (murein5p5p) (periplasm), EC 3.4.16.4
   H2O + Two linked disacharide pentapeptide murein units (uncrosslinked, middle of chain) => D-Alanine + Two linked disacharide pentapeptide and tetrapeptide murein units (uncrosslinked, middle of chain)  (periplasm)
   Genes: dacA [ECO103_0639] or dacB [ECO103_3929] or dacC [ECO103_0883] or dacD [ECO103_2488]

8. Murein D,D-carboxypeptidase (murein5p4p) (periplasm), EC 3.4.16.4
   H2O + Two linked disacharide pentapeptide and tetrapeptide murein units (uncrosslinked, middle of chain) => D-Alanine + Two linked disacharide tetrapeptide murein units (uncrosslinked, middle of chain)  (periplasm)
   Genes: dacA [ECO103_0639] or dacB [ECO103_3929] or dacC [ECO103_0883] or dacD [ECO103_2488]

9. Murein L,D-carboxypeptidase (murein4p4p) (periplasm), EC 3.4.17.13
   H2O + Two linked disacharide tetrapeptide murein units (uncrosslinked, middle of chain) => D-Alanine + Two linked disacharide tetrapeptide and tripeptide murein units (uncrosslinked, middle of chain)  (periplasm)

10. Murein L,D-carboxypeptidase (murein4p3p) (periplasm), EC 3.4.17.13
   H2O + Two linked disacharide tetrapeptide and tripeptide murein units (uncrosslinked, middle of chain) => D-Alanine + Two linked disacharide tripeptide murein units (uncrosslinked, middle of chain)  (periplasm)

11. Murein L,D-carboxypeptidase (murein5p5p) (periplasm), EC 3.4.17.13
   H2O + Two linked disacharide pentapeptide murein units (uncrosslinked, middle of chain) => D-Alanyl-D-alanine + Two linked disacharide pentapeptide and tripeptide murein units (uncrosslinked, middle of chain)  (periplasm)

12. Murein D,D-carboxypeptidase (murein5p3p) (periplasm), EC 3.4.16.4
   H2O + Two linked disacharide pentapeptide and tripeptide murein units (uncrosslinked, middle of chain) => D-Alanine + Two linked disacharide tetrapeptide and tripeptide murein units (uncrosslinked, middle of chain)  (periplasm)
   Genes: dacA [ECO103_0639] or dacB [ECO103_3929] or dacC [ECO103_0883] or dacD [ECO103_2488]

13. Murein polymerizing transglycosylase 2 (three linked units)
   Two linked disacharide pentapeptide murein units (uncrosslinked, middle of chain) [periplasm] + Undecaprenyl-diphospho-N-acetylmuramoyl-(N-acetylglucosamine)-L-ala-D-glu-meso-2,6-diaminopimeloyl-D-ala-D-ala [cytosol] => H+ [cytosol] + Three linked disacharide pentapeptide murein units (uncrosslinked, middle of chain) [periplasm] + Undecaprenyl diphosphate [cytosol]
   Genes: (mrcB [ECO103_0149] and mviN [ECO103_1114]) or (mviN [ECO103_1114] and pbpC [ECO103_3036])

14. Murein crosslinking transpeptidase 1A:(A2pm->D-ala) (periplasm)
   Three linked disacharide pentapeptide murein units (uncrosslinked, middle of chain) => 2 D-Alanine + Three disacharide linked murein units (pentapeptide crosslinked tetrapeptide (A2pm->D-ala) tetrapeptide corsslinked tetrapeptide (A2pm->D-ala)) (middle of chain)  (periplasm)
   Genes: ftsI [ECO103_0086] or mrdA [ECO103_0642] or mrcA [ECO103_4114] or mrcB [ECO103_0149]

15. Murein D,D-carboxypeptidase (murein5px4px4p) (periplasm), EC 3.4.16.4
   H2O + Three disacharide linked murein units (pentapeptide crosslinked tetrapeptide (A2pm->D-ala) tetrapeptide corsslinked tetrapeptide (A2pm->D-ala)) (middle of chain) => D-Alanine + Three disacharide linked murein units (tetrapeptide crosslinked tetrapeptide (A2pm->D-ala) & tetrapeptide corsslinked tetrapeptide (A2pm->D-ala)) (middle of chain)  (periplasm)
   Genes: dacA [ECO103_0639] or dacB [ECO103_3929] or dacC [ECO103_0883] or dacD [ECO103_2488]

Genes: ftsI, mrdA, mrcB, mrcA, dacA, dacB, dacC, dacD, mviN, pbpC